Fusaric Acid
Mus musculus, Comparative Toxicogenomics Database, MeSH D005669

Fusaric Acid affects the phosphorylation of protein:
- Akt1, Mtor, Trp53 (PMID 32156565)

Fusaric Acid results in increased phosphorylation of protein:
- Gsk3a, Gsk3b, Rps6kb1 (PMID 32156565)

Fusaric Acid results in decreased phosphorylation of protein:
- Gsk3a, Pdha1 (PMID 32156565)

Fusaric Acid affects the expression of protein:
- Pdk1, Slc2a4 (PMID 32156565)

Fusaric Acid affects the expression of mRNA:
- Slc2a1 (PMID 32156565)

Fusaric Acid results in increased expression of mRNA:
- Slc2a4 (PMID 32156565)

Effects on cell and tissue processes:
- Fusaric Acid affects ATP biosynthetic process, in Brain, Intracellular Space (PMID 32156565)
- [Fusaric Acid affects ATP biosynthetic process] which results in decreased abundance of Adenosine Triphosphate, in Brain, Intracellular Space (PMID 32156565)
